MNXR108375: R03725

Reaction: S-adenosyl-L-homocysteine (MNXM1102167) + H(+) (MNXM1) + 24-methylenecholesterol (MNXM734746) = S-adenosyl-L-methionine (MNXM1363767) + desmosterol (MNXM730572)
Mass and charge balanced.
EC numbers: 2.1.1

The same reaction in each source database:
- KEGG R03725: Desmosterol + S-Adenosyl-L-methionine <=> 24-Methylenecholesterol + S-Adenosyl-L-homocysteine
- MetaCyc RXN-21840: S-adenosyl-L-methionine + desmosterol => S-adenosyl-L-homocysteine + chalinasterol + H+
- ModelSEED rxn06465 (R03725): S-Adenosyl-L-methionine + Desmosterol = S-Adenosyl-homocysteine + H+ + 24-Methylenecholesterol
- ModelSEED rxn33751 (rxn770_r): S-Adenosyl-L-methionine + Desmosterol = S-Adenosyl-homocysteine + H+ + 24-Methylenecholesterol
